# MEOX2 (mesenchyme homeobox 2)

Organism: Homo sapiens
Source: PhosphoSitePlus regulatory sites

Modified sites with a known effect (1):
- S155 phosphorylation: DYGRQALsPAEAEKR | function: intracellular localization; phosphorylation | process: carcinogenesis, induced; cell growth, induced; transcription, induced | PMID 35468210

Protein type: DNA-binding
UniProt: P50222
